# dihydroorotate dehydrogenase (quinone)
EC 1.3.5.2
Class: Oxidoreductases > Acting on the CH-CH group of donors > With a quinone or related compound as acceptor
Systematic name: (S)-dihydroorotate:quinone oxidoreductase
Also called: dihydroorotate:ubiquinone oxidoreductase; (S)-dihydroorotate:(acceptor) oxidoreductase; (S)-dihydroorotate:acceptor oxidoreductase; DHOdehase (ambiguous); DHOD (ambiguous); DHODase (ambiguous); DHODH

Reaction
- (S)-dihydroorotate + a quinone = orotate + a quinol

Reactions in KEGG
- (S)-Dihydroorotate + Quinone <=> Orotate + Hydroquinone (R01868)

Substrates
- (S)-dihydroorotate; quinone

Products
- orotate; quinol

Pathways
- Pyrimidine metabolism (map00240)
- Metabolic pathways (map01100)

Comment
- This Class 2 dihydroorotate dehydrogenase enzyme contains FMN [4]. The enzyme is found in eukaryotes in the mitochondrial membrane, in cyanobacteria, and in some Gram-negative and Gram-positive bacteria associated with the cytoplasmic membrane [2,5,6]. The reaction is the only redox reaction in the de-novo biosynthesis of pyrimidine nucleotides [2,4]. The best quinone electron acceptors for the enzyme from bovine liver are ubiquinone-6 and ubiquinone-7, although simple quinones, such as benzoquinone, can also act as acceptor at lower rates [2]. Methyl-, ethyl-, tert-butyl and benzyl (S)-dihydroorotates are also substrates, but methyl esters of (S)-1-methyl and (S)-3-methyl and (S)-1,3-dimethyldihydroorotates are not [2]. Class 1 dihydroorotate dehydrogenases use either fumarate (EC 1.3.98.1), NAD+ (EC 1.3.1.14) or NADP+ (EC 1.3.1.15) as electron acceptor.

Orthologs
- dihydroorotate dehydrogenase (DHODH, pyrD, K00254): human DHODH; Arabidopsis PYRD; E. coli pyrD

History
- EC 1.3.5.2 created 1983 as EC 1.3.99.11, transferred 2009 to EC 1.3.5.2, modified 2011

References
- Forman HJ and Kennedy J. Mammalian dihydroorotate dehydrogenase: physical and catalytic properties of the primary enzyme. Arch Biochem Biophys 191:23-31 (1978) PMID:216313
- Hines V et al. Purification and properties of the bovine liver mitochondrial dihydroorotate dehydrogenase. J Biol Chem 261:11386-92 (1986) PMID:3733756
- Bader B et al. Expression, purification, and characterization of histidine-tagged rat and human flavoenzyme dihydroorotate dehydrogenase. Protein Expr Purif 13:414-22 (1998) PMID:9693067
- Fagan RL et al. Mechanism of flavin reduction in class 2 dihydroorotate dehydrogenases. Biochemistry 45:14926-32 (2006) PMID:17154530
- Bjornberg O et al. The activity of Escherichia coli dihydroorotate dehydrogenase is dependent on a conserved loop identified by sequence homology, mutagenesis, and limited proteolysis. Biochemistry 38:2899-908 (1999) PMID:10074342
- Nara T et al. Evolutionary implications of the mosaic pyrimidine-biosynthetic pathway in eukaryotes. Gene 257:209-22 (2000) PMID:11080587
